VWF (von Willebrand factor)
Homo sapiens, PhosphoSitePlus regulatory sites

Protein type: Cell adhesion; Extracellular matrix; Motility/polarity/chemotaxis; Secreted; Secreted, signal peptide
UniProt: P04275

Modified sites with a known effect (1):
- S1613 phosphorylation: MVTGNPAsDEIKRLP | domain VWA | process: cell adhesion, induced | note: increases platelet adhesion under shear conditions | PMID 30864273
